Reaction catalysed:
- L-phenylalanine = (E)-cinnamate + NH4(+)
- L-tyrosine = (E)-4-coumarate + NH4(+)
Rhea reactions: L-phenylalanine = (E)-cinnamate + NH4(+) (RHEA:21384); L-tyrosine = (E)-4-coumarate + NH4(+) (RHEA:24906)
Pathways recorded on its proteins:
- Phenylpropanoid metabolism; trans-cinnamate biosynthesis; trans-cinnamate from L-phenylalanine (3)

Swiss-Prot proteins (3 in 3 organisms):
- Fritillaria unibracteata (Sichuan fritillary): PAL1 (P0DO55)
- Rhodotorula toruloides (Yeast) (Rhodosporidium toruloides): PAL (P11544)
- Zea mays (Maize): PAL1 (Q8VXG7)

This is EC 4.3.1.25, phenylalanine/tyrosine ammonia-lyase.
Other names: bifunctional PAL; PTAL
Class: Lyases (EC 4.-.-.-) > Carbon-nitrogen lyases (EC 4.3.-.-) > Ammonia-lyases (EC 4.3.1.-)
Comments:
- Member of the aromatic amino acid lyase family, other members of which are EC 4.3.1.3, EC 4.3.1.23 and EC 4.3.1.24.
- The enzyme from some monocots, including maize, and from the yeast Rhodosporidium toruloides, deaminate L-phenylalanine and L-tyrosine with similar catalytic efficiency.
- Formerly EC 4.3.1.5.
